Type: chemical
Organism: Homo sapiens

Targets:
1. [this chemical] down-regulates the activity of TUBA4A by chemical inhibition. PMID 21770474
2. [this chemical] down-regulates the activity of TUBB1 by chemical inhibition. PMID 21770474
3. [this chemical] down-regulates the activity of Tubulin (protein family) by chemical inhibition. PMID 21770474

Regulator: cabazitaxel
Identifier: CHEBI:63584